Text mining of the figure suggests these Mus musculus genes: Rbm24, Bc1, Bax

Caption: Model showing how miR-383 defects induce the expression of RBM24 to mediate chemotherapy resistance in lung adenocarcinoma cells. RBM24, RNA binding motif protein 24; miR, microRNA; p-, phosphorylated; NF-κB, nuclear factor κB; IκBα, inhibitor α of NF-κB; Bcl-2, B-cell lymphoma-2; Bcl-xL, B-cell lymphoma-xL.
Paper: miR-383 increases the cisplatin sensitivity of lung adenocarcinoma cells through inhibition of the RBM24-mediated NF-κB signaling pathway. Bo He, et al. Int J Oncol. 2021 Nov;59(5):87. PMC8460061, F8
Pathway figure: miR-383 increases the cisplatin sensitivity of lung adenocarcinoma cells through inhibition of the RBM24-mediated NFKB signaling pathway
